Activation of the NLRP6 inflammasome in response to lipoteichoic acid (Human)
Organism: Homo sapiens
Type: Gene Ontology causal activity model
Gene products: CASP1, GSDMD, IL18, IL1B, NLRP6, PYCARD

Steps, upstream to downstream:
1. pattern recognition receptor activity, enabled by NLRP6 [PMID 34678144]
   occurs in: cytosol [PMID 31932628]
   part of: NLRP6 inflammasome complex assembly (part of defense response to Gram-positive bacterium) [PMID 34678144]
   small-molecule activator (+): lipoteichoic acid
   directly positively regulates (+) step 2 (NLRP6 molecular condensate scaffold activity) [PMID 34678144]

2. molecular condensate scaffold activity, enabled by NLRP6 [PMID 34678144]
   occurs in: cytosol [PMID 34678144]
   part of: NLRP6 inflammasome complex assembly [PMID 34678144]
   directly positively regulates (+) step 3 (NLRP6 signaling adaptor activity) [PMID 34678144]

3. signaling adaptor activity, enabled by NLRP6 [PMID 34678144]
   input: PYCARD [PMID 34678144]
   part of: NLRP6 inflammasome complex assembly [PMID 34678144]
   is causally upstream of, positive effect (+) step 9 (CASP1 cysteine-type endopeptidase activity) [PMID 34678144]; step 5 (CASP1 cysteine-type endopeptidase activity) [PMID 33377178]; step 4 (CASP1 cysteine-type endopeptidase activity) [PMID 34678144]

4. cysteine-type endopeptidase activity, enabled by CASP1 [PMID 15326478]
   input: IL18 [PMID 15326478]
   occurs in: cytosol [PMID 20197547]
   part of: protein maturation (part of positive regulation of interleukin-18 production (part of positive regulation of inflammatory response)) [PMID 15326478]
   directly positively regulates (+) step 8 (IL18 cytokine activity) [PMID 15326478]

5. cysteine-type endopeptidase activity, enabled by CASP1 [PMID 32553275]
   input: GSDMD [PMID 32553275]
   part of: protein maturation (part of positive regulation of inflammatory response) [PMID 32553275]
   directly positively regulates (+) step 6 (GSDMD phosphatidylinositol-4,5-bisphosphate binding) [PMID 26375003]

6. phosphatidylinositol-4,5-bisphosphate binding, enabled by GSDMD [PMID 27281216]
   occurs in: plasma membrane [PMID 32109412]
   part of: pyroptotic inflammatory response [PMID 32109412]
   directly positively regulates (+) step 7 (GSDMD wide pore channel activity) [PMID 27281216]

7. wide pore channel activity, enabled by GSDMD [PMID 33883744]
   input: IL18 [PMID 33883744]; IL1B [PMID 33883744]
   occurs in: plasma membrane [PMID 33883744]
   part of: protein secretion (part of positive regulation of inflammatory response (part of pyroptotic inflammatory response)) [PMID 33883744]
   is causally upstream of, positive effect (+) step 10 (IL1B cytokine activity) [PMID 33883744]; step 8 (IL18 cytokine activity) [PMID 33883744]

8. cytokine activity, enabled by IL18 [PMID 14528293]
   occurs in: extracellular region [PMID 33883744]
   part of: interleukin-18-mediated signaling pathway [PMID 14528293]

9. cysteine-type endopeptidase activity, enabled by CASP1 [PMID 1574116]
   input: IL1B [PMID 15192144]
   occurs in: cytosol [PMID 20197547]
   part of: protein maturation (part of positive regulation of interleukin-1 beta production (part of positive regulation of inflammatory response)) [PMID 15326478]
   directly positively regulates (+) step 10 (IL1B cytokine activity) [PMID 1574116]

10. cytokine activity, enabled by IL1B [PMID 1919436]
   occurs in: extracellular region [PMID 33377178]
   part of: interleukin-1-mediated signaling pathway [PMID 1919436]